Drug: Bivalirudin trifluoroacetate (USAN)
KEGG drug D11280
Also called: Angiomax (TN)

## Properties
Formula: C98H138N24O33. (C2HF3O2)2
Exact mass: 2406.9715
Mol weight: 2408.33

## Efficacy
Anticoagulant, Thrombin inhibitor

## Targets
F2a

## Pathways of the targets
Complement and coagulation cascades (hsa04610)
Platelet activation (hsa04611)

## Class
Blood modifier agent
DG01950  Antithrombotic agent
DG01511  Thrombin inhibitor

## Products
BIVALIRUDIN (Accord Healthcare), BIVALIRUDIN (Avenacy), BIVALIRUDIN (Civica), BIVALIRUDIN (Dr. Reddy's Laboratories Limited), BIVALIRUDIN (Eugia US LLC), BIVALIRUDIN (Fresenius Kabi USA), BIVALIRUDIN (Fresenius Kabi USA), BIVALIRUDIN (Hainan Shuangcheng Pharmaceuticals), BIVALIRUDIN (Meitheal Pharmaceuticals), BIVALIRUDIN (Meitheal Pharmaceuticals), BIVALIRUDIN (Mylan Institutional LLC), BIVALIRUDIN (Slate Run Pharmaceuticals)

## Classification
Anatomical Therapeutic Chemical (ATC) classification > B BLOOD AND BLOOD FORMING ORGANS > B01 ANTITHROMBOTIC AGENTS > B01A ANTITHROMBOTIC AGENTS > B01AE Direct thrombin inhibitors > B01AE06 Bivalirudin
Drug groups > Blood modifier agent > DG01950  Antithrombotic agent > DG01511  Thrombin inhibitor > DG02963  Bivalirudin
Target-based classification of drugs > Peptidases and inhibitors > Serine peptidases > Chymotrypsin family > F2a

## Comment
ATC code: B01AE06
Chemical structure group: DG02963
Product (DG02963): D11280<US>

## Cross-references
CAS: 1191386-50-1
PubChem: 384585258
